Causal activity model. Organism: Danio rerio.

1. activity of bbs2 [mutant phenotype: PMID 33324636]
   is causally upstream of or within regulation of eye photoreceptor cell development [mutant phenotype: PMID 33324636]
2. activity of bbs2 [mutant phenotype: PMID 33324636]
   is causally upstream of or within photoreceptor cell maintenance [mutant phenotype: PMID 33324636]

Gene products: bbs2

Model: Photoreceptor cell maintenance enabled by bbs2 Drer